MNXR205831: reaction in the MetaNetX namespace

Reaction: PMF (MNXM01) [side 1] + Isoleucyl-Arginyl-Isoleucine (MNXM1560628) [side 1] = PMF (MNXM01) [side 2] + Isoleucyl-Arginyl-Isoleucine (MNXM1560628) [side 2]
Mass and charge balanced. Transport between compartments.

The same reaction in each source database:
- VMH ILEARGILEt: h [extracellular] + Isoleucyl-Arginyl-Isoleucine [extracellular] => h [cytosol] + Isoleucyl-Arginyl-Isoleucine [cytosol]
